MNXR155760: Galactolipid acylhydrolase (DGDG)(18:1(9Z)/16:1(9Z))

Reaction: 3-(6-O-alpha-D-galactosyl-beta-D-Galactosyl)-sn-glycerol (MNXM1092851) + (9Z)-hexadecenoate (MNXM1107900) + (9Z)-octadecenoate (MNXM1364393) = Digalactosyldiacylglycerol (1-(9Z)-octadecenoyl,2-(9Z)-hexadecenoyl, 18:1(9Z)/16:1(9Z)) (MNXM146384) + 2 H2O (WATER)
Not balanced or not checked.
Compounds:
- 3-(6-O-alpha-D-galactosyl-beta-D-Galactosyl)-sn-glycerol (MNXM1092851; biggM:dggl)
- (9Z)-hexadecenoate (MNXM1107900; chebi:32372), C16H29O2, charge -1, SMILES CCCCCC/C=C\CCCCCCCC(=O)[O-]
- (9Z)-octadecenoate (MNXM1364393; chebi:30823), C18H33O2, charge -1, SMILES CCCCCCCC/C=C\CCCCCCCC(=O)[O-]
- Digalactosyldiacylglycerol (1-(9Z)-octadecenoyl,2-(9Z)-hexadecenoyl, 18:1(9Z)/16:1(9Z)) (MNXM146384; biggM:dgdg1819Z1619Z)
- H2O (WATER; mnx:WATER), H2O, charge 0, SMILES [H]O[H]

The same reaction in each source database:
- BiGG DGDGH_OLE_HDE_h (Galactolipid acylhydrolase (DGDG)(18:1(9Z)/16:1(9Z))): 2 H+ + Hexadecenoate (n-C16:1) + Octadecenoate (n-C18:1) + 3-(6-O-alpha-D-galactosyl-beta-D-Galactosyl)-sn-glycerol = Digalactosyldiacylglycerol (1-(9Z)-octadecenoyl,2-(9Z)-hexadecenoyl, 18:1(9Z)/16:1(9Z)) + 2 H2O H2O
